Regulon: ELI_12480 regulon
Organism: Novosphingobium aromaticivorans DSM 12444
Source: RegPrecise 3
Regulator type: Transcription factor
Size: 6 genes in 3 operons
Method: comparative genomics reconstruction; positions are relative to the first gene's start codon
Biological process: Multidrug resistance; Multidrug efflux
Regulator family: GntR/Others
Regulator locus tag: Saro_0164
Regulog: ELI_12480 - Sphingomonadales

Regulated operons:
Operon rndA-rndB-COG2733
  Site: AAGTGTGTTATATGTATAGCACGCTA at -81 (score 4.7)
  rndA (Saro_0040): RND family efflux transporter MFP subunit
  rndB (Saro_0039): RND multidrug efflux transporter transmembrane subunit
  COG2733 (Saro_0038): Predicted membrane protein
Operon ELI_11155-ELI_11160
  Site: CGCTGTGTTGCGTGTATAAGACAGCT at -49 (score 4.3)
  ELI_11155 (Saro_2959): Uncharacterized protein involved in tellurite resistance
  ELI_11160 (Saro_2958): hypothetical protein
Operon ELI_12480
  Site: GGCTGTATTATGGCAATATAGCACCC at 22 (score 4.3)
  ELI_12480 (Saro_0164): Transcriptional regulator, GntR family
